A KEGG ortholog group

[Functional classification]
  KEGG Orthology (KO) > Brite Hierarchies > Protein families: genetic information processing > Membrane trafficking
  Membrane trafficking > Endocytosis > Others > EFR3-PI4KIII alpha complex and associated proteins

This ortholog is protein EFR3.
KEGG ortholog K21842
Symbol: EFR3

[Genes in model organisms]
  Homo sapiens (human): EFR3B, EFR3A
  Mus musculus (house mouse): Efr3b, Efr3a
  Drosophila melanogaster (fruit fly): stmA
  Caenorhabditis elegans (nematode): efr-3
  Saccharomyces cerevisiae (budding yeast): EFR3
  Arabidopsis thaliana (thale cress): AT1G05960, AT2G41830, AT5G21080, AT5G26850
  Rattus norvegicus (rat): Efr3b, Efr3a
  Danio rerio (zebrafish): efr3a, efr3ba, efr3bb
  Schizosaccharomyces pombe (fission yeast): efr3
  Oryza sativa japonica (Japanese rice): 4325109, 4328275, 4330920, 4332616, 4342686

[References]
  Nakatsu F et al. PtdIns4P synthesis by PI4KIIIalpha at the plasma membrane and its impact on plasma membrane identity. J Cell Biol 199:1003-16 (2012) PMID:23229899
